Anaplerotic Reactions in Escherichia coli
Subsystem of Zhuang2011 - Ecoli FBA with membrane economics (BioModels MODEL1105030000), a genome-scale metabolic model of Escherichia coli. It holds 8 reactions and 10 genes.

1. Isocitrate lyase, EC 4.1.3.1
   Isocitrate => Glyoxylate + Succinate  (cytoplasm)
   Genes: aceA [b4015]

2. malate synthase, EC 2.3.3.9
   Acetyl-CoA + Glyoxylate + H2O => Coenzyme-A + H + L-Malate  (cytoplasm)
   Genes: aceB [b4014] or glcB [b2976]

3. malic enzyme NAD, EC 1.1.1.38, 1.1.1.39
   L-Malate + Nicotinamide-adenine-dinucleotide => CO2 + Nicotinamide-adenine-dinucleotide--reduced + Pyruvate  (cytoplasm)
   Genes: maeA [b1479]

4. malic enzyme NADP, EC 1.1.1.40
   L-Malate + Nicotinamide-adenine-dinucleotide-phosphate => CO2 + Nicotinamide-adenine-dinucleotide-phosphate--reduced + Pyruvate  (cytoplasm)
   Genes: maeB [b2463]

5. inorganic diphosphatase, EC 3.6.1.1
   H2O + Diphosphate => H + 2 Phosphate  (cytoplasm)
   Genes: ppa [b4226] or ppx [b2502] or umpG [b2744]

6. inorganic triphosphatase, EC 3.6.1.25
   H2O + Inorganic-triphosphate => H + Phosphate + Diphosphate  (cytoplasm)
   Genes: umpG [b2744] or ppx [b2502]

7. phosphoenolpyruvate carboxylase, EC 4.1.1.31
   CO2 + H2O + Phosphoenolpyruvate => H + Oxaloacetate + Phosphate  (cytoplasm)
   Genes: ppc [b3956]

8. phosphoenolpyruvate carboxykinase, EC 4.1.1.49
   ATP + Oxaloacetate => ADP + CO2 + Phosphoenolpyruvate  (cytoplasm)
   Genes: pck [b3403]